Drug: Clesrovimab (USAN)
KEGG drug D12153
Also called: Clesrovimab (genetical recombination) (JAN); Clesrovimab-cfor; Enflonsia (TN)

Properties
  Formula: C6526H10118N1732O2039S40
  Exact mass: 146655.0116
  Mol weight: 146745.22
  Type: Peptide Monoclonal antibody
  Sequence: (Heavy chain) EVQLVESGGG LVRPGRSLRL SCTVSGFSFD DSAMSWVRQA PGKGLEWISF IKSKTYGGTK EYAASVKGRF TISRDDSKNI AYLQMNSLKT EDTAVYYCTR GAPYGGNSDY YYGLDVWGQG TTVTVSSAST KGPSVFPLAP SSKSTSGGTA ALGCLVKDYF PEPVTVSWNS GALTSGVHTF PAVLQSSGLY SLSSVVTVPS SSLGTQTYIC NVNHKPSNTK VDKKVEPKSC DKTHTCPPCP APELLGGPSV FLFPPKPKDT LYITREPEVT CVVVDVSHED PEVKFNWYVD GVEVHNAKTK PREEQYNSTY RVVSVLTVLH QDWLNGKEYK CKVSNKALPA PIEKTISKAK GQPREPQVYT LPPSRDELTK NQVSLTCLVK GFYPSDIAVE WESNGQPENN YKTTPPVLDS DGSFFLYSKL TVDKSRWQQG NVFSCSVMHE ALHNHYTQKS LSLSPGK (Light chain) DIQMTQSPSS LSASVGDRVT ITCRTSQDVR GALAWYQQKP GKAPKLLIFD ASSLETGVPS RFSGSGSGTV FTLTISSLQP EDFAAYYCQQ FLDFPFTFGQ GTRLEIKRTV AAPSVFIFPP SDEQLKSGTA SVVCLLNNFY PREAKVQWKV DNALQSGNSQ ESVTEQDSKD STYSLSSTLT LSKADYEKHK VYACEVTHQG LSSPVTKSFN RGEC (Disulfide bridge: H22-H98, H154-H210, H230-L214, H236-H'236, H239-H'239, H271-H331, H377-H435, H'22-H'98, H'154-H'210, H'230-L'214, H'271-H'331, H'377-H'435, L23-L88, L134-L194, L'23-L'88, L'134-L'194)

Efficacy
  Antiviral

Diseases
  RSV lower respiratory tract disease

Targets
  RSV F protein

Classification
  Antimicrobials > Antivirals > Entry, fusion or uncoating inhibitor > RSV F protein
  New drug approvals in the USA [br08319.html] > New molecular entities and new therapeutic biological products
  New drug approvals in the USA, Europe and Japan [br08328.html] > Approval dates by FDA, EMA and PMDA

Comment
  Prevention of respiratory syncytial virus (RSV) infection
  Product: D12153<US>

Cross-references
  CAS: 2429913-18-6
  PubChem: 497620566
